Caption: Biosynthetic pathways leading from 2 to 1 depicting the experimentally proven sequence and enzymes in I. corydalina (left) and P. cubensis (right). Note that 3 is not a substrate of any Ips enzyme. Hence, it is a final product in I. corydalina, whereas it represents a substrate for PsiM and, thus, the direct precursor to 1 in P. cubensis
Paper: Dissimilar Reactions and Enzymes for Psilocybin Biosynthesis in Inocybe and Psilocybe Mushrooms. Tim Schäfer, et al. Angew Chem Int Ed Engl. 2025 Sep 21;64(46). PMC12603985, S3
Pathway figure: Biosynthetic pathways leading from 2 to 1 depicting the experimentally proven sequence and enzymes in I
